CPSF1 (cleavage and polyadenylation specific factor 1, 160kDa)
Signalling relations curated in SPIKE. Organism: Homo sapiens.

- Member of: CPSF (complex)
- Interacts with: WWOX [PMID 16055720]; PRRC2A (IP) [PMID 16713569]; KIAA1549L (Y2H) [PMID 14667819]; GLIS2 (Y2H) [PMID 17289029]